Organism: Marinomonas sp. (strain MWYL1)

Sub-pathway: D-alanine from L-alanine
Step 1 of 1: Alanine racemase, gene alr (Mmwyl1_3629), UniProt A6W1F2, EC 5.1.1.1
  L-alanine = D-alanine [RHEA:20249]
  Cofactors: pyridoxal 5'-phosphate
  Evidence for the pathway: by sequence model

Pathway: D-alanine biosynthesis (amino-acid biosynthesis) in Marinomonas sp. (strain MWYL1).
